Vertebral column morphogenesis enabled by ccn2a Drer
GO-CAM causal activity model. Organism: Danio rerio.
Gene products: ccn2a

Activities:
1. activity of ccn2a [PMID 36458546]
   is causally upstream of or within bone morphogenesis [PMID 36458546]